Organism: Clostridium beijerincki NCIMB 8052
Source: RegPrecise 3
Regulator type: Transcription factor
Regulation mode: repressor
Size: 16 genes in 11 operons
Method: comparative genomics reconstruction; positions are relative to the first gene's start codon

Regulated operons:
- bdh. Site: TTGATAAAATAATCACAA at -129 (score 5.1). Genes: bdh (Cbei_2181): NADPH-dependent butanol dehydrogenase (EC 1.1.1.-) / Butyraldehyde dehydrogenase.
- bdh. Site: TTGATAAAATAATAACAT at -99 (score 5.3). Genes: bdh (Cbei_1722): NADPH-dependent butanol dehydrogenase (EC 1.1.1.-) / Butyraldehyde dehydrogenase.
- thlA. Sites: TTGTTTAAATTTTAACAA at -118 (score 5.4); ATGTTAATAATTTAACAA at -58 (score 5.7). Genes: thlA (Cbei_0411): Acetyl-CoA acetyltransferase (EC 2.3.1.9).
- ptb-buk. Site: TTGATATAAATTTAACAA at -74 (score 5.5). Genes: ptb (Cbei_0203): Phosphate butyryltransferase (EC 2.3.1.19); buk (Cbei_0204): Butyrate kinase (EC 2.7.2.7).
- hbd. Sites: AAGTTAATAATGTAACAT at -146 (score 4.8); AAGATAATTAATTAACAA at -126 (score 5.3). Genes: hbd (Cbei_0325): 3-hydroxybutyryl-CoA dehydrogenase (EC 1.1.1.157).
- crt-bcd-etfB-etfA. Site: TTGTTATATTATTAACAA at -87 (score 5.5). Genes: crt (Cbei_0321): 3-hydroxybutyryl-CoA dehydratase (EC 4.2.1.55); bcd (Cbei_0322): Butyryl-CoA dehydrogenase (EC 1.3.99.2); etfB (Cbei_0323): Electron transfer flavoprotein, beta subunit; etfA (Cbei_0324): Electron transfer flavoprotein, alpha subunit.
- hyd. Sites: ATGTTAATAATTTATCAT at -287 (score 5.3); TTGTTATAATTTTAACAA at -84 (score 5.6). Genes: hyd (Cbei_0327): Periplasmic [Fe] hydrogenase (EC 1.12.7.2).
- butA. Site: ATGTGAATTAATTAACAA at -41 (score 5.3). Genes: butA (Cbei_1464): 2,3-butanediol dehydrogenase (EC 1.1.1.4).
- pflB. Site: TTGATTAAAAATTAACAA at -52 (score 5.4). Genes: pflB (Cbei_1009): Pyruvate formate-lyase (EC 2.3.1.54).
- thl. Site: TTGTTAAAAAAATAACAA at -48 (score 5.8). Genes: thl (Cbei_3630): 3-ketoacyl-CoA thiolase (EC 2.3.1.16) @ Acetyl-CoA acetyltransferase (EC 2.3.1.9).
- fld-por. Site: AAGTTAATTATTTAACAA at -37 (score 5.5). Genes: fld (Cbei_4319): Flavodoxin; por (Cbei_4318): Pyruvate-flavodoxin oxidoreductase (EC 1.2.7.-).

Regulon: Rex regulon
Biological process: Energy metabolism
Effector: NADH
Regulator family: Rex
Regulator locus tag: Cbei_0320
Regulog: Rex - Clostridia-1
